Organism: Pseudomonas aeruginosa (strain ATCC 15692 / DSM 22644 / CIP 104116 / JCM 14847 / LMG 12228 / 1C / PRS 101 / PAO1)

Member: Phosphogluconate dehydratase, gene edd (PA3194), UniProt P31961, EC 4.2.1.12
  6-phospho-D-gluconate = 2-dehydro-3-deoxy-6-phospho-D-gluconate + H2O [RHEA:17277]
  Cofactors: [4Fe-4S] cluster
  Function: Catalyzes the dehydration of 6-phospho-D-gluconate to 2-dehydro-3-deoxy-6-phospho-D-gluconate.
  Evidence for the pathway: by sequence model

Pathway: Entner-Doudoroff pathway (carbohydrate metabolism) in Pseudomonas aeruginosa (strain ATCC 15692 / DSM 22644 / CIP 104116 / JCM 14847 / LMG 12228 / 1C / PRS 101 / PAO1).
